Reaction: D-Ribonate <-> H2O + 2-Dehydro-3-deoxy-D-ribonate (SABIO-RK)

Xanthomonas campestris: L-fuconate dehydratase (EC 4.2.1.68), XCC4069 (Q8P3K2). Source: Evolution of Enzymatic Activities in the Enolase Superfamily: l-Fuconate Dehydratase from Xanthomonas campestris (PMID 17144652).
  D-Ribonate => H2O + 2-Dehydro-3-deoxy-D-ribonate; recombinant; pH 8, 30 °C; concentration(unknown compound) 1e-06 M, kcat 0.086 s^-1, concentration(D-Ribonate) 0.01 M